EDNRB-AS1 (Homo sapiens): relations recorded in Comparative Toxicogenomics Database

EDNRB-AS1 is affected by valproic acid [PMID 25979313].